Organisms with evidence: Arabidopsis thaliana
Source: PlantCyc 17.0

Steps (part 1 of 2):
1. quercetin + UDP-α-D-glucose => quercetin 7-O-glucoside + UDP + H+ (EC 2.4.1.237)
   enzyme: quercetin 7-O-glucosyltransferase [Arabidopsis thaliana], encoded by UGT74F1 (AT2G43840); evidence: PMID 12475971, 15352060, 18385129, 18248508. Note: UGT74F1 is a glucosyltransferase that acts on benzoate and salicylate [PMID 17085977, 11641410]. It also appears to act on anthranilate, quercetin, and 4-aminobenzoate. A closely related enzyme in Arabidopsis, UGT74F2 seems to possess many over-lapping activities, but, it appears to be expressed at a higher level, and does have some biochemical differences. For instance, while UGT74F2 can catalyze the formation of SGE and SAG in vitro, UGT74F1 only appears to promote the formation of SAG. There is in vivo evidence for its participation in salicylic acid modification based on the reduction of SAG observed in a ugt74f1 mutant. To date, the subcellular localization and precise biological function of UGT74F1 remain unknown, but, given its ability to act upon several different substrates, it may be involved in multiple biochemical pathways in planta.
   enzyme: quercetin 7-O-glucosyltransferase [Arabidopsis thaliana], encoded by UGT73B4 (AT2G15490), UGT89B1 (AT1G73880), UGT76E2 (AT5G59590), UGT71C1 (AT2G29750), UGT76E1 (AT5G59580), UGT71C4 (AT1G07250), UGT88A1 (AT3G16520), UGT76E12 (AT3G46660), UGT76E11 (AT3G46670), AT2G26480, UGT71C2 (AT2G29740)
   enzyme: quercetin-7-O-glucosyltransferase [Allium cepa], encoded by UGT73G1; evidence: PMID 14568073. Note: A flavonol glucosyltransferase was isolated from the epidermis of yellow onions (Allium cepa) recombinantly expressed in Escherichia coli and biochemically characterized with regard to molecular function and catalytic properties. The quercetin-O-glucosyltransferase (UGT73G1) catalyzed the transglucosylation of a wider spectrum of flavonoids but expressing high regiospecificity towards the positions C-3 (C-ring), C-7 (A-ring) and C-4' (B-ring) forming mono- and diglucosides in the process. Within the scope of compounds tested and using quercetin as substrate the monoglucosides quercetin 4'-O-glucoside, quercetin-3-glucoside and quercetin 7-O-glucoside were formed together with the diglucosides quercetin 3,4'-O-diglucoside and quercetin 3,7-O-diglucoside. Quercetin-3-O-glucoside and quercetin 3,4'-O-diglucoside were the main products indicating the involvement of UGT73G1 in the biosynthesis of the predominant flavonol glucosides which occur in onion. The molecular weight of the protein determined by SDS-PAGE was between 52 and 54 kDa but was not further specified. When the recombinant UGT73G1 was incubated with quercetin-3-glucoside the main product was quercetin 3,4'-O-diglucoside and the minor product quercetin 3,7-O-diglucoside indicating that quercetin-3-glucoside is the major intermediate for the biosynthesis of both diglucosides.
   enzyme: Glyma.12G058302 [Glycine max], encoded by Glyma.12G058302
   enzyme: Glyma.06G206700 [Glycine max], encoded by Glyma.06G206700
   enzyme: flavonol 7-O-beta-glucosyltransferase [Lotus japonicus], encoded by Lj1g0019313, Lj1g0015449, Lj1g0010913, Lj5g0020897, Lj1g0026479, Lj2g0010208, Lj4g0022296, Lj5g0002064, Lj1g0005780
   enzyme: Glyma.11G134300 [Glycine max], encoded by Glyma.11G134300
   enzyme: Glyma.08G125600 [Glycine max], encoded by Glyma.08G125600
   enzyme: Glyma.03G187600 [Glycine max], encoded by Glyma.03G187600
   enzyme: Glyma.U031524 [Glycine max], encoded by Glyma.U031524
   enzyme: Glyma.14G046500 [Glycine max], encoded by Glyma.14G046500
   enzyme: Glyma.10G062600 [Glycine max], encoded by Glyma.10G062600
   enzyme: quercetin 7-O-glucosyltransferase [Glebionis segetum], gene not recorded (protein flavonol 7-O-glucosyltransferase); activated by Mg2+, Ca2+, potassium cyanide; inhibited by Hg2+, N-ethylmaleimide, Fe2+, p-hydroxymercuribenzoate, Cu2+, Co2+; evidence: PMID 9167271. Note: The enzymatic activity of a flavonol 7-O-glucosyltransferase was identified in opening buds of Chrysanthemum segetum. The best substrate for the enzyme was gossypetin but also quercetin was glucosylated with comparable efficiency at the 7-position of the A-ring. Besides those substrates only luteolin and kaempferol were also accepted and all the 7-O-glucosides of the substrates mentioned above are naturally present in petals of Chrysanthemum. The formed gossypetin 7-O-glucoside was the main pigment for the yellow coloration of Chrysanthemum petals and the respective organs the best source for the corresponding flavonol 7-O-glucosyltransferase.
   enzyme: Glyma.19G187000 [Glycine max], encoded by Glyma.19G187000
   enzyme: quercetin 7-O-glucosyltransferase [Rudbeckia hirta], gene not recorded (protein flavonol 7O-glucosyltransferase); evidence: PMID 19477473. Note: The activity of a glucosyltransferase which glucosylated the 7-position (A-ring) of flavonols was detected in the crude extract obtained from petals of Rudbeckia hirta. This flavonol 7-O-glucosyltransferase catalyzed the formation of quercetin 7-O-glucoside from quercetin, quercetagetin 7-O-glucoside from quercetagetin and patulitrin when patuletin was used as a substrate. The assay was carried out utilizing 14C-labeled UDP-α-D-glucose and the subsequent identification of radiolabeled products employing HPLC and TLC devices with radioactivity detectors. The flavonol 7-O-glucosyltransferase was especially active in the late stages of anthesis and was 4 to 5 times higher during that stage in the basal part than in the apical part of the petals confirming the finding that only very small amounts of flavonol 7-O-glucosides could be detected in petal tops.
   enzyme: Glyma.19G187700 [Glycine max], encoded by Glyma.19G187700
   enzyme: Glyma.19G187100 [Glycine max], encoded by Glyma.19G187100
   enzyme: Glyma.01G067100 [Glycine max], encoded by Glyma.01G067100
   enzyme: Glyma.10G062300 [Glycine max], encoded by Glyma.10G062300
   enzyme: quercetin 7-O-glucosyltransferase [Arabidopsis thaliana], encoded by UGT73C5 (AT2G36800); evidence: PMID 15342621. Note: The UDP glycosyltransferase (UGT) encoded by the Arabidopsis UGT73C5 catalyzes the formation of O-glucosides. The activity of enzyme was tested on a variety of cytokinins. Two interesting characteristics emerged from that study: i) in contrast to cytokinin-O-glycosyltransferases from other species [PMID 11331778, 12644686], recombinant Arabidopsis UGT73C5 catalyzes the glucosylation of both trans- and cis-zeatin (albeit with much lesser efficiency that UGT85A1); ii) the N-glucosylation of dihydrozeatin abolished activity of UGT73C5, implying that glucosylation at one site of the cytokinin strongly influences secondary glucosylations; and iii) UGT73C5 catalyzes the O-glucosylation of dihydrozeatin better than other cytokinins and more efficiently than other Arabidopsis O-glucosyltransferases.
   enzyme: Glyma.03G187200 [Glycine max], encoded by Glyma.03G187200
   enzyme: quercetin 7-O-glucosyltransferase [Arabidopsis thaliana], encoded by UGT73B2 (AT4G34135); evidence: PMID 14697269. Note: The cDNA encoding a flavonol 3-O-glucosyltransferase (AtGT-1) was isolated from Arabidopsis thaliana. Its molecular function of attaching glucose to the 3-O-position of the C-ring was confirmed as recombinant protein expressed in E. coli. However, although the enzyme preferred to glucosylate the 3-O-position of flavonols such as kaempferol, quercetin and isorhamnetin, flavonoids missing the 3-hydroxyl group such as the flavanones eriodictyol and naringenin or the flavones luteolin and apigenin were glucosylated with high efficiency at the 7-O-position of the A-ring. In contrary to the reported substrate specificity of this enzyme another author reported the characterization of an enzyme encoded by the same locus (At4g34135) that has been specific for the 7-O-position (A-ring) of flavonols, flavanones and flavones but also had a lower affinity to glucosylate the 3-O-position (C-ring) of kaempferol and quercetin, eventually also forming the flavonol 3,5-diglucosides. The reversed position preference of the two reported enzymes originating from the same locus remains to be validated but may reflect the low substrate specificity of that glucosyltransferase (UGT73B2). Additional information: The Arabidopsis locus At4g34135 consists of two splice variants (At4g34135.1 and At4g34135.2)
   enzyme: quercetin 7-O-glucosyltransferase [Arabidopsis thaliana], encoded by UGT73C6 (AT2G36790); evidence: PMID 12900416. Note: Using a functional genomics approach to identify candidate genes in mutant lines of Arabidopsis lacking the commonly found flavonol-3-O-rhamnoside-7-O-rhamnosides, the cDNA encoding UDP-glucose:flavonol-3-O-glycoside-7-O-glucosyltransferase (UGT73C6) was isolated from Arabidopsis thaliana. Its molecular function of attaching a glucosyl residue to the 7-O-position of the flavonols kaempferol, quercetin and their 3-O-glycoside derivatives was confirmed by expressing and characterizing the recombinant protein in E. coli. UGT73C6 expressed a 10 time higher specific activity towards kaempferol/quercetin 3-O-rhamnoside in comparison to the corresponding aglycones. The glycosylation pattern obtained from UGT78D1 mutants and the preference of the 7-O-glucosyltransferase (UGT73C6) for glycosides indicates that the 7-O-glucosylation is the second step in forming the predominant flavonol diglycosides (flavonol 3-O-rhamnoside-7-O-rhamnoside, flavonol 3-O-rhamnoside-7-O-glucoside) present in Arabidopsis.
   enzyme: Glyma.19G187500 [Glycine max], encoded by Glyma.19G187500
   enzyme: Glyma.10G262700 [Glycine max], encoded by Glyma.10G262700
   enzyme: Glyma.17G166500 [Glycine max], encoded by Glyma.17G166500
   enzyme: Glyma.19G187400 [Glycine max], encoded by Glyma.19G187400
   enzyme: Glyma.03G187400 [Glycine max], encoded by Glyma.03G187400
   enzyme: Glyma.09G128400 [Glycine max], encoded by Glyma.09G128400
   enzyme: quercetin 7-O-glucosyltransferase [Arabidopsis thaliana], encoded by UGT73B1 (AT4G34138). Note: The Arabidopsis thaliana UGT73B1 gene was shown to encode a protein with glucosyltransferase activity. The enzyme was expressed in E. coli as a GST-fusion protein. The purified protein was assayed for its substrate specificity: the enzyme was shown to catalyze the glucosylation of the naturally-occuring 2-cis-abscisate, as well as its 'unnatural' counterpart (-)-ABA.
   enzyme: Glyma.18G274400 [Glycine max], encoded by Glyma.18G274400
   enzyme: Glyma.16G176000 [Glycine max], encoded by Glyma.16G176000
   enzyme: quercetin 7-O-glucosyltransferase [Arabidopsis thaliana], encoded by UGT84B1 (AT2G23260); evidence: PMID 12445128, 11042207. Note: Out of 10 putative UDP-glucosyltransferases from the Arabidopsis genome, only UGT84B1 showed high activity towards IAA in an in-vitro assay using purified recombinant proteins. This protein was also shown to be able to catalyze the glucosylation of the naturally-occuring 2-cis-abscisate, as well as its 'unnatural' counterpart: (-)-ABA. The significance of the dual glucosylation of this enzyme remains uncertain. When constitutively overexpressed in planta the UGT84B1 gene was shown to be able to disturb IAA homeostasis [PMID 11042207, 12445128].
   enzyme: Glyma.11G000500 [Glycine max], encoded by Glyma.11G000500
2. quercetin + UDP-α-D-glucose => UDP + quercetin-3-O-β-D-glucoside + H+ (EC 2.4.1.91)
   enzyme: flavonol 3-O-glucosyltransferase [Lotus japonicus], encoded by LjContig00222g0010297, Lj3g0021326, LjContig00155g0000309, LjContig00155g0013494, Lj4g0025345, Lj1g0007161, LjContig00155g0015810, Lj4g0004361, Lj6g0021042, LjContig00155g0015949, Lj1g0010913, Lj4g0013360, LjContig00155g0014724, LjContig00155g0003088, Lj2g0010208, Lj5g0002064
   enzyme: Glyma.02G104600 [Glycine max], encoded by Glyma.02G104600
   enzyme: Glyma.02G105300 [Glycine max], encoded by Glyma.02G105300
   enzyme: quercetin 3-O-glucosyltransferase [Arabidopsis thaliana], encoded by UGT73B4 (AT2G15490), UGT71D1 (AT2G29730), UGT73B3 (AT4G34131), UGT89B1 (AT1G73880), UGT76E2 (AT5G59590), UGT76E1 (AT5G59580), UGT71C3 (AT1G07260), UGT71C4 (AT1G07250), UGT88A1 (AT3G16520), UGT71B5 (AT4G15280), UGT72B3 (AT1G01420), UGT76E12 (AT3G46660), UGT78D3 (AT5G17030), UGT76E11 (AT3G46670), UGT71B8 (AT3G21800), UGT73B5 (AT2G15480), UGT71C5 (AT1G07240), UGT71C2 (AT2G29740)
   enzyme: quercetin-3-O-glucosyltransferase [Allium cepa], encoded by UGT73G1; evidence: PMID 14568073. Note: A flavonol glucosyltransferase was isolated from the epidermis of yellow onions (Allium cepa) recombinantly expressed in Escherichia coli and biochemically characterized with regard to molecular function and catalytic properties. The quercetin-O-glucosyltransferase (UGT73G1) catalyzed the transglucosylation of a wider spectrum of flavonoids but expressing high regiospecificity towards the positions C-3 (C-ring), C-7 (A-ring) and C-4' (B-ring) forming mono- and diglucosides in the process. Within the scope of compounds tested and using quercetin as substrate the monoglucosides quercetin 4'-O-glucoside, quercetin-3-glucoside and quercetin 7-O-glucoside were formed together with the diglucosides quercetin 3,4'-O-diglucoside and quercetin 3,7-O-diglucoside. Quercetin-3-O-glucoside and quercetin 3,4'-O-diglucoside were the main products indicating the involvement of UGT73G1 in the biosynthesis of the predominant flavonol glucosides which occur in onion. The molecular weight of the protein determined by SDS-PAGE was between 52 and 54 kDa but was not further specified. When the recombinant UGT73G1 was incubated with quercetin-3-glucoside the main product was quercetin 3,4'-O-diglucoside and the minor product quercetin 3,7-O-diglucoside indicating that quercetin-3-glucoside is the major intermediate for the biosynthesis of both diglucosides.
   enzyme: Glyma.12G058302 [Glycine max], encoded by Glyma.12G058302
   enzyme: Glyma.06G206700 [Glycine max], encoded by Glyma.06G206700
   enzyme: Glyma.11G134300 [Glycine max], encoded by Glyma.11G134300
   enzyme: quercetin 3-O-glucosyltransferase [Fagopyrum esculentum], gene not recorded (protein flavonoid 3-O-glucosyltransferase). Note: The formation of quercetin-3-glucoside from quercetin is catalyzed by the quercetin 3-O-glucosyltransferase which has been isolated from cotyledons of Fagopyrum esculentum (buckwheat). The enzyme was purified to homogeneity and characterized with regard to molecular function and catalytic properties. Quercetin 3-O-glucosyltransferase of buckwheat was very specific towards quercetin and UDP-α-D-glucose but also accepted with low efficiency kaempferol (15.2%) and apigenin (14.9%). The disproportional distribution of rutin in the leaves (very high in upper epidermis and lower in mesophyll and lower epidermis) versus the more consistent activity of quercetin 3-O-glucosyltransferase among all tissues of the leaves indicates that the enzyme functions in the precursor production of quercetin-3-glucoside for rutin biosynthesis especially in the upper epidermis. The quercetin 3-O-glucosyltransferase (Q-3-O-GT) activity mirrored the rutin accumulation observed in the various developmental phases during cotyledon growth. The activity of Q-3-O-GT rose with rutin accumulation and quickly decreased after rutin reached its peak emphasizing its role in rutin biosynthesis
   enzyme: quercetin 3-O-glucosyltransferase [Dimorphandra mollis], gene not recorded (protein flavonoid 3-O-glucosyltransferase). Note: Quercetin 3-O-glucosyltransferase, the enzyme catalyzing the 3-O-glucosylation of quercetin to yield quercetin-3-glucoside was isolated and partially purified from leaves of Dimorphandra mollis (fava d'anta or faveiro), a tree which belongs in the Fabaceae family and grows in the Brazilian savannah (cerrado). Under salt, drought or flood stress the concentration of quercetin, quercetin-3-glucoside and rutin increased along with the corresponding enzyme activities, i.e. quercetin 3-O-glucosyltransferase which was twice as high under flood stress compared to the control.
   enzyme: quercetin 3-O-glucosyltransferase [Rosa hybrid cultivar], encoded by UF3GT2. Note: A cDNA library derived from young, colored leaves of Rosa hybrid cultivar was employed to identify potential flavonol 3-O-glucosyltransferases using UF3GT fragments from Gentiana as a template. The resulting cDNA was recombinantly expressed in yeast and studied with regard to molecular function and biochemical properties. The recombinant flavonol 3-O-glucosyltransferase (UF3GT2) demonstrated a strict substrate affinity towards flavonol aglycones such as quercetin (100% relative activity), myricetin (43%) and kaempferol (42%) and did not glucosylate anthocyanins. The formed 3-O-glucosides, i.e. quercetin-3-glucoside, kaempferol-3-glucoside and myricetin 3-O-glucoside have been found in various rose cultivars. UF3GT2 transcripts were found especially at stage 3 of flower development (sepals open and petals are pink) and were co-expressed along with flavonol synthase indicating their involvement in flower pigmentation processes. Phylogenetic analysis also pointed towards an early gene duplication from UF3GT1 (anthocyanidin 3-O-glucosyltransferase; Rosa hybrid cultivar) before speciation.
   enzyme: quercetin 3-O-glucosyltransferase [Citrus x paradisi], encoded by F3OGT; inhibited by Fe2+, tetranitromethane, 2,4-dinitrobenzenesulfonyl chloride, diacetyl, 5,5'-dithio-bis-2-nitrobenzoate, 1-fluoro-2,4-dinitrobenzene, UDP (allosteric), Zn2+, Cu2+, N-bromosuccinimide, diethylpyrocarbonate; evidence: PMID 19733370. Note: A flavonol glucosyltransferase in Citrus paradise was identified and cloned using primers of a homologue glucosyltransferase from Citrus sinensis. The cDNA was expressed in Escherichia coli and shown to encode a flavonol 3-O-glucosyltransferase (F3OGT) with affinity towards the flavonol aglycones quercetin, kaempferol and myricetin catalyzing the formation of the corresponding 3-O-glucosides, i.e. quercetin-3-glucoside, kaempferol-3-glucoside and myricetin 3-O-glucoside. All other tested substrates, i.e. flavanone, dihydroflavonols, flavone, isoflavone and anthocyanidine were not accepted. The flavonol 3-O-glucosyltransferase regiospecifically glucosylated the flavonol 3-O position of ring C but was shown to depend in enzyme activity on the hydroxylation pattern of the B-ring. O-methylated flavonols (B-ring) were not accepted at all and the hydroxyl 3',4'-position (quercetin) was favored over both 4' (kaempferol) and 3',4',5'-position (myricetin). Quercetin was preferred under non-limiting substrate conditions whereas the enzyme exhibited the highest enzyme efficiency (Kcat/Km) towards kaempferol indicating a more efficient substrate binding at the active site than the other tested flavonols. Using inhibitors which are known to modify certain amino acids the importance of cysteine, histidine, arginine, tryptophan, and tyrosine residues for enzymatic activity was emphasized.
   enzyme: Glyma.02G104800 [Glycine max], encoded by Glyma.02G104800
   enzyme: UDP-glucose:quercetin 3-O-beta-D-glucosyltransferase [Citrus x paradisi], encoded by FGT; evidence: PMID 19733370. Note: A cDNA clone was isolated from Citrus x paradisi. The cDNA encoded a protein that is 96% homologous to C.sinensis FGT. The enzyme catalyzed the glycosylation of flavonol aglycones a quercetin, kaempferol and myricetin. This enzyme does not glucosylate the anthocyanadin, cyanidin unlike many FGT's isolated from other species.
   enzyme: Glyma.03G187600 [Glycine max], encoded by Glyma.03G187600
   enzyme: Glyma.U031524 [Glycine max], encoded by Glyma.U031524
   enzyme: Glyma.14G046500 [Glycine max], encoded by Glyma.14G046500
   enzyme: Glyma.01G067100 [Glycine max], encoded by Glyma.01G067100
   enzyme: quercetin 3-O-glucosyltransferase [Arabidopsis thaliana], encoded by UGT78D2 (AT5G17050); evidence: PMID 15807784, 17277900. Note: The At5g17050 gene has been found to encode a flavonoid 3-O-glucosyltransferase in Arabidopsis thaliana introducing a glucose group to the 3-position of the flavonoid C-ring. The gene was induced in response to plants overexpressing the PAP1 gene encoding an MYB transcription factor. Homozygote mutants bearing T-DNA insertions of the gene did not produce the protein and were found to contain significantly less anthocyanins than the wild type. The molecular function was confirmed by expressing recombinant proteins in E. coli. The enzyme accepted both anthocyanidins (cyanidin, pelargonidin and delphinidin) and flavonols (kaempferol, quercetin and myricetin) and converted them to the corresponding 3-O-glucosides. The enzyme also accepted flavonoids which have not been found in Arabidopsis (delphinidin, myricetin). The molecular function of At5g17050 as flavonoid/anthocyanin 3-O-glucosyltransferase was confirmed using the anthocyaninless1 (anl1) mutant of Arabidopsis which showed a dramatic loss of glucosylated anthocyanin. The gene At5g17050 was expressed in all tissues investigated such as rosette leaves, stems, flower buds and roots.
   enzyme: flavonol 3-O-glucosyltransferase [Arabidopsis thaliana], encoded by UGT73B2 (AT4G34135); evidence: PMID 14697269. Note: The cDNA encoding a flavonol 3-O-glucosyltransferase (AtGT-1) was isolated from Arabidopsis thaliana. Its molecular function of attaching glucose to the 3-O-position of the C-ring was confirmed as recombinant protein expressed in E. coli. However, although the enzyme preferred to glucosylate the 3-O-position of flavonols such as kaempferol, quercetin and isorhamnetin, flavonoids missing the 3-hydroxyl group such as the flavanones eriodictyol and naringenin or the flavones luteolin and apigenin were glucosylated with high efficiency at the 7-O-position of the A-ring. In contrary to the reported substrate specificity of this enzyme another author reported the characterization of an enzyme encoded by the same locus (At4g34135) that has been specific for the 7-O-position (A-ring) of flavonols, flavanones and flavones but also had a lower affinity to glucosylate the 3-O-position (C-ring) of kaempferol and quercetin, eventually also forming the flavonol 3,5-diglucosides. The reversed position preference of the two reported enzymes originating from the same locus remains to be validated but may reflect the low substrate specificity of that glucosyltransferase (UGT73B2). Additional information: The Arabidopsis locus At4g34135 consists of two splice variants (At4g34135.1 and At4g34135.2)
   enzyme: quercetin 3-O-glucosyltransferase [Arabidopsis thaliana], encoded by UGT73C6 (AT2G36790); evidence: PMID 12900416. Note: Using a functional genomics approach to identify candidate genes in mutant lines of Arabidopsis lacking the commonly found flavonol-3-O-rhamnoside-7-O-rhamnosides, the cDNA encoding UDP-glucose:flavonol-3-O-glycoside-7-O-glucosyltransferase (UGT73C6) was isolated from Arabidopsis thaliana. Its molecular function of attaching a glucosyl residue to the 7-O-position of the flavonols kaempferol, quercetin and their 3-O-glycoside derivatives was confirmed by expressing and characterizing the recombinant protein in E. coli. UGT73C6 expressed a 10 time higher specific activity towards kaempferol/quercetin 3-O-rhamnoside in comparison to the corresponding aglycones. The glycosylation pattern obtained from UGT78D1 mutants and the preference of the 7-O-glucosyltransferase (UGT73C6) for glycosides indicates that the 7-O-glucosylation is the second step in forming the predominant flavonol diglycosides (flavonol 3-O-rhamnoside-7-O-rhamnoside, flavonol 3-O-rhamnoside-7-O-glucoside) present in Arabidopsis.
   enzyme: quercetin 3-O-glucosyltransferase [Pisum sativum], gene not recorded; inhibited by UDP (allosteric); evidence: PMID 160697, 6462109. Note: Glucosyltransferases involved in the production of flavonol triglucoside have been identified in crude enzyme extracts from Pisum sativum seedlings. It could be shown that three different glucosyltransferases are involved in the sequential glucosylation of flavonol aglycones such as kaempferol, quercetin and myrecitin. The partially purified kaempferol 3-O-glucosyltransferase accepted only flavonol aglycones forming the corresponding flavonol 3-O-monoglucoside but was unable to glucosylate resultant mono- or diglucoside. Although the enzyme could use TDP-glucose, UDP-glucose was the preferred donor with a threefold higher rate of glucose incorporation.
   enzyme: Glyma.02G104700 [Glycine max], encoded by Glyma.02G104700
   enzyme: Glyma.09G128400 [Glycine max], encoded by Glyma.09G128400
   enzyme: quercetin-3-O-glucosyltransferase [Allium cepa], gene not recorded. Note: Enzyme activity of quercetin-3-O-glucosyltransferase catalyzing the formation of quercetin-3-glucoside from quercetin was found in crude extracts from onion bulks of various onion cultivars (cv) and characterized with regard to molecular and catalytic properties. Quercetin-3-O-glucoside was only a minor flavonol component of onions with an average of 0.8 mg/100 g fresh weight. The red onion had about 4.5 times that amount while the white cultivar contained only traces of that flavonol. Despite this finding, quercetin-3-O-glucosyltransferase activity (~1.2 nmol x mg protein^-1 x min^-1) was also found in white onion cultivars. The quercetin-3-O-glucosyltransferase of the yellow cultivar Sapporoki was used to specify its activity across the onion bulk. From outer scale 3 (3.83 nmol x mg protein^-1 x min^-1) to inner scale 6 (3.02 nmol x mg protein^-1 x min^-1) the glucosyltransferase activity was higher than in the first two outer scales (1.16 and 2.13 nmol x mg protein^-1 x min^-1, respectively) indicating an ongoing biosynthesis of quercetin-3-glucoside towards the center of the bulb.
   enzyme: quercetin 3-O-glucosyltransferase [Arabidopsis thaliana], encoded by UGT78D1 (AT1G30530); evidence: PMID 12900416. Note: Using a functional genomics approach to identify candidate genes in mutant lines of Arabidopsis lacking the commonly found flavonol-3-O-rhamnoside-7-O-rhamnosides, the cDNA encoding UDP-rhamnose:flavonol-3-O-rhamnosyltransferase (UGT78D1) was isolated from Arabidopsis thaliana. Its molecular function of attaching a rhamnosyl residue to the 3-O-position of the flavonols kaempferol and quercetin was confirmed by expressing and characterizing the recombinant protein in E. coli. The glycosylation pattern obtained from UGT78D1 mutants and the preference of the 7-O-glucosyltransferase (UGT73C6) for glycosides rather than flavonol aglycons indicates that the 3-O-rhamnosylation is the first step in forming the predominant flavonol diglycosides (flavonol 3-O-rhamnoside-7-O-rhamnoside, flavonol 3-O-rhamnoside-7-O-glucoside) present in Arabidopsis.
   enzyme: quercetin 3-O-glucosyltransferase [Arabidopsis thaliana], encoded by UGT73B1 (AT4G34138). Note: The Arabidopsis thaliana UGT73B1 gene was shown to encode a protein with glucosyltransferase activity. The enzyme was expressed in E. coli as a GST-fusion protein. The purified protein was assayed for its substrate specificity: the enzyme was shown to catalyze the glucosylation of the naturally-occuring 2-cis-abscisate, as well as its 'unnatural' counterpart (-)-ABA.
   enzyme: Glyma.16G176000 [Glycine max], encoded by Glyma.16G176000
   enzyme: quercetin 3-O-glucosyltransferase [Arabidopsis thaliana], encoded by UGT71B1 (AT3G21750); evidence: PMID 11641410. Note: UGT71B1 is a glucosyltransferase that can attach glucose to a number of hydroxylated phenolic compounds as well as quercetins [PMID 15352060] in vitro. To date, the subcellular location of this protein has not been identified and its biological role has not been established in vivo. Nevertheless, its in vitro ability to target gentisate, a derivative of salicylate, as well quercetin indicates that it could potentially play a role in plant defense [PMID 11641410, 15352060].

The pathway described above is: quercetin glycoside biosynthesis (Arabidopsis) (part 1 of 2)

Identifier: PWY-5321
Pathway class: Flavonol Biosynthesis
Part of: superpathway of flavones and derivatives biosynthesis; superpathway of flavones and derivatives biosynthesis
Linked pathways: quercetin -> flavonol biosynthesis
References: PMID 10514319, 16939316, 9112784, 8528278, 16395586, 11960739, 16176136, 16097445, 16214386, 14697269, 12900416, 16794327, 17314094

Summary:
General background: Flavonols such as quercetin and its glycosidic derivatives (this pathway) and kaempferol/kaempferol glycoside (compare kaempferol glycoside biosynthesis (Arabidopsis)) are the major flavonoids found in Arabidopsis thaliana [PMID 10514319] [PMID 16939316]. Metabolic mutants of Arabidopsis were found to express a different profile of flavonols emphasizing the value of metabolic profiling for the exploration of the underlying pathways. The occurrence of the two main flavonols kaempferol and quercetin is predominant in different tissues. Quercetin appears to be the main flavonoid in seeds and kaempferol is more prominent in flowers of Arabidopsis [PMID 9112784] [PMID 8528278]. Beside the glycosylated monomeric flavonols, dimers and oligomers of flavonols have been identified in Arabidopsis which again accumulate in a spatially and temporally controlled manner that is dependent of seed development and maturation of seeds [PMID 16395586]. The biological function of flavonoids including flavonols such as UV-protection, defense and resistance against biological and non-biological agents and interacting with plant hormones [PMID 11960739] has been investigated in depth. However, flavonols also have a significant impact on human health as that they are an important component of the daily diet. Flavonols are involved in the prevention of cancer and cardiovascular diseases that have attracted researchers to reveal the causal molecular principles [PMID 16176136] [PMID 16097445]. About the pathway: Glycosylation is one of the most widespread modifications of plant secondary metabolites that can alter properties and functions of the modified compound. 120 putative UDP-glucose: glycosyltransferases alone have been predicted from the genome of Arabidopsis but for only a few their molecular function has been verified experimentally [PMID 16214386]. The metabolic steps that generate glycosides of quercetin are catalyzed by enzymes that express broader substrate specificity and usually accept kaempferol and/or isorhamnetin to a comparable degree. In general, flavonols are preferred over flavones and flavanones [PMID 14697269] [PMID 12900416] matching the flavonoid composition found in Arabidopsis. The glycosyltransferases acting in Arabidopsis thaliana have been demonstrated to preferentially transport sugars to the 3-OH and 7-OH position of the C and the A-ring of the flavonol, respectively. The enzymes catalyzing the 3-O and 7-O-glucosylation have been purified from Arabidopsis [PMID 16794327] [PMID 14697269]. Quercetin and kaempferol-3-rhamnoside [PMID 12900416] as well as their 7-O-rhamnosylated derivatives [PMID 17314094] are the most abundant flavonols reported and the corresponding enzymes have been purified and characterized via functional genomic approaches just recently. The quercetin biosynthesis as displayed reflects the currently known enzymatic steps and the results of metabolic profiling [PMID 16939316] [PMID 16395586] but some of the enzymes catalyzing the formation of e.g. quercetin-3,5-diglucoside remain to be characterized.
